An enzyme

Reaction:
* Exonucleolytic cleavage of oligonucleotides to yield nucleoside 5'-phosphates

Name of this enzyme: oligonucleotidase
EC 3.1.13.3
Class: Hydrolases > Acting on ester bonds > Exoribonucleases producing 5'-phosphomonoesters
Also called: oligoribonuclease

Comment:
* Also hydrolyses NAD+ to NMN and AMP.

Orthologs:
* bifunctional oligoribonuclease and PAP phosphatase NrnA (nrnA, K06881)

History:
* EC 3.1.13.3 created 1972 as EC 3.1.4.19, transferred 1978 to EC 3.1.13.3

References:
* Futai M and Mizuno D. A new phosphodiesterase forming nucleoside 5'-monophosphate from rat liver. Its partial purification and substrate specificity for nicotinamide adenine dinucleotide and oligonucleotides. J Biol Chem 242:5301-7 (1967) PMID:4294333
